Chorismate: a metabolic node
Mycobacterium tuberculosis Shikimate Pathway Enzymes as Targets for the Rational Design of Anti-Tuberculosis Drugs. José E. S. Nunes, et al. Molecules. 2020 Mar;25(6):1259. PMC7144000, Figure 2

Candidate Homo sapiens genes, from OCR of the figure and alias matching: PAEP
